Class: G protein-coupled receptor

Ligands:
Endogenous: PGE1 (agonist, full agonist; pKi 7.3; human; PMID 9579725)
Endogenous: PGE2 (agonist, full agonist; pKi 6.5-7.0; human; PMID 7642548, 9579725, 10634944)
Endogenous: PGD2 (agonist, full agonist; pKi 7.8-9.2; human; PMID 10448933, 7642548, 9579725, 16604093)
Endogenous: PGD2 (agonist, full agonist; pKi 7.7; mouse; PMID 9313928)
Endogenous: PGD2 (agonist, full agonist; pKi 7.6; rat; PMID 10448933)
Endogenous: PGF2α (agonist, full agonist; pKi 6.1-6.4; human; PMID 9579725, 10634944)
Endogenous: PGJ2 (agonist, full agonist; pKi 9.0; human; PMID 9579725)
Approved drug: iloprost (agonist, full agonist; pKi 6.0-6.6; human; PMID 9579725, 10634944, 22480736)
Approved drug: treprostinil (agonist, full agonist; pKi 8.4; human; PMID 22480736, 25542069, 31917615)
Δ12-PGJ2 (agonist, full agonist; pKd 7.0; human; PMID 9579725)
15-deoxy-Δ12,14-PGJ2 (agonist, full agonist; pKi 6.6; human; PMID 9579725)
BW 245C (agonist, full agonist; pKi 7.8; rat; PMID 10448933)
BW 245C (agonist, full agonist, selective; pKi 8.4-9.4; human; PMID 10448933, 7642548, 9579725)
BW 245C (agonist, full agonist; pKi 6.6; mouse; PMID 9313928)
L-644,698 (agonist, full agonist; pKi 6.8; rat; PMID 10448933)
L-644,698 (agonist, full agonist, selective; pKi 9.0-9.3; human; PMID 10448933, 9579725)
L-888,291 (agonist, full agonist; pKi 7.4; human; PMID 15755909)
RS 93520 (agonist, partial agonist, selective; pKi 7.5; human; PMID 10772998)
SQ-27986 (agonist, full agonist, selective; pKi 8.0; human; PMID 10772998)
U46619 (agonist, full agonist; pKi 5.4-5.9; human; PMID 9579725, 10634944)
ZK110841 (agonist, full agonist; pKi 9.5; human; PMID 9579725)
ZK118182 (agonist, full agonist, selective; pKi 7.3; human; PMID 10772998)
[3H]PGD2 (agonist, full agonist; pKd 7.9-9.5; human; PMID 9579725, 16604093)
[3H]PGE2 (agonist; pKd 7.5-7.9; unknown)
butaprost (free acid form) (agonist, full agonist; pKi 4.9; human; PMID 10634944)
carbacyclin (agonist, full agonist; pKi 6.9; human; PMID 10634944)
cloprostenol (agonist, full agonist; pKi 4.8; human; PMID 10634944)
AH6809 (antagonist; pKi 5.8; human; PMID 10634944)
BWA868C (antagonist; pKi 6.7; mouse; PMID 9313928)
BWA868C (antagonist, selective; pKi 8.6-9.3; human; PMID 7642548, 2924081, 9579725)
ONO-AE3-237 (antagonist, selective; pKi 7.7; human; PMID 15388164, 21819041, 18178816)
S-5751 (antagonist, selective; pKi 8.8; human; PMID 11454901)
TG11-77 (antagonist; pKB 5.1; human; PMID 31904232)
TG6-129 (antagonist; pKB 4.8; human; PMID 23914286)
[3H]BWA868C (antagonist; pKd 8.8; human; PMID 11082108)
asapiprant (antagonist; pKi 6.6; human)
laropiprant (antagonist; pKi 10.1; unknown; PMID 17300164, 17882161)
vidupiprant (antagonist; pIC50 8.4; human; PMID 24900313)

Rank order of potency: PGD2 > PGE1 >> PGE2 > PGF2α > PGI2, thromboxane A2 (Human)
Rank order of potency: PGD2 > PGE1 >> PGE2 > PGF2α > PGI2, thromboxane A2 (Mouse)
Rank order of potency: PGD2 > PGE1 >> PGE2 > PGF2α > PGI2, thromboxane A2 (None)
Rank order of potency: PGD2 > PGE1 >> PGE2 > PGF2α > PGI2, thromboxane A2 (Rat)

Target: DP1 receptor
Family: Prostanoid receptors
Genes: human PTGDR; mouse Ptgdr; rat Ptgdr